Relations of Homo sapiens SPDYE11 in Comparative Toxicogenomics Database, through Pathway Commons

SPDYE11 is affected by benzo[a]pyrene [PMID 30157460].